References for The Neurotransmitter Receptor, Cys loop, Ligand-gated Ion Channel (LIC) Family (TC 1.A.9) (part 1 of 3)
============================================================

and Franks NP. (2015). Structural comparisons of ligand-gated ion channels in open, closed, and desensitized states identify a novel propofol-binding site on mammalian gamma-aminobutyric acid type A receptors. Anesthesiology. 122(4):787-94.
and Rothberg BS. (2012). The BK channel: a vital link between cellular calcium and electrical signaling. Protein Cell. 3(12):883-92.
Abad, I.P.L., R.L. Fam, D.T. Nguyen, C.J. Nowell, P.N.H. Trinh, D.T. Manallack, L.A. Freihat, J. Chakrabarti, A. Jamil, B. Exintaris, N.S. Yaakob, and H.R. Irving. (2020). Visualising functional 5-HT receptors containing A and C subunits at or near the cell surface. Biomed Pharmacother 132: 110860.
Aboheimed, G.I., M.M. AlRasheed, S. Almudimeegh, K.A. Peña-Guerra, K.J. Cardona-Londoño, M.A. Salih, M.Z. Seidahmed, F. Al-Mohanna, D. Colak, R.J. Harvey, K. Harvey, S.T. Arold, N. Kaya, and A.J. Ruiz. (2022). Clinical, genetic, and functional characterization of the glycine receptor β-subunit A455P variant in a family affected by hyperekplexia syndrome. J. Biol. Chem. 298: 102018.
Absalom, N.L., P.K. Ahring, V.M. Liao, T. Balle, T. Jiang, L.L. Anderson, J.C. Arnold, I.S. McGregor, M.T. Bowen, and M. Chebib. (2019). Functional genomics of epilepsy-associated mutations in the GABA receptor subunits reveal that one mutation impairs function and two are catastrophic. J. Biol. Chem. [Epub: Ahead of Print]
Al Rawashdah, S., A. Hamrouni, B. Sadek, R. Amer, M. Metwaly, N. Atatreh, and M.A. Ghattas. (2019). Molecular modelling studies on ɑ7 nicotinic receptor allosteric modulators yields novel filter-based virtual screening protocol. J Mol Graph Model 92: 44-54.
Alberola-Die, A., G. Fernández-Ballester, J.M. González-Ros, I. Ivorra, and A. Morales. (2016). Muscle-Type Nicotinic Receptor Modulation by 2,6-Dimethylaniline, a Molecule Resembling the Hydrophobic Moiety of Lidocaine. Front Mol Neurosci 9: 127.
Alberola-Die, A., J.A. Encinar, R. Cobo, G. Fernández-Ballester, J.M. González-Ros, I. Ivorra, and A. Morales. (2021). Peimine, an Anti-Inflammatory Compound from Chinese Herbal Extracts, Modulates Muscle-Type Nicotinic Receptors. Int J Mol Sci 22:.
Alexander, S.P.H. and J.A. Peters. (1997). Receptor and ion channel nomenclature supplement. Trends Pharmacol. Sci. 18: 4-6; 36-40; 42-44.
Alldred, M.J., J. Mulder-Rosi, S.E. Lingenfelter, G. Chen, and B. Lüscher. (2005). Distinct gamma2 subunit domains mediate clustering and synaptic function of postsynaptic GABAA receptors and gephyrin. J. Neurosci. 25: 594-603.
Alqazzaz, M.A., K.L. Price, and S.C.R. Lummis. (2017). The Proton Responsiveness in the Extracellular Domain of GLIC Differs in the Presence of the ELIC Transmembrane Domain. Biochemistry 56: 2134-2138.
Althoff, T., R.E. Hibbs, S. Banerjee, and E. Gouaux. (2014). X-ray structures of GluCl in apo states reveal a gating mechanism of Cys-loop receptors. Nature 512: 333-337.
Alvarez, L.D. and A. Pecci. (2018). Structure and dynamics of neurosteroid binding to the αβγ GABA receptor. J Steroid Biochem Mol Biol. [Epub: Ahead of Print]
Alvarez, L.D. and A. Pecci. (2019). Mapping the neurosteroid binding sites on glycine receptors. J Steroid Biochem Mol Biol 192: 105388.
Alvarez, L.D. and N.R.C. Alves. (2022). Molecular determinants of tetrahydrocannabinol binding to the glycine receptor. Proteins. [Epub: Ahead of Print]
Alvarez, L.D., A. Pecci, and D.A. Estrin. (2019). In Search of GABA Receptor''s Neurosteroid Binding Sites. J Med Chem 62: 5250-5260.
Amanzougaghene, N., F. Fenollar, G. Diatta, C. Sokhna, D. Raoult, and O. Mediannikov. (2018). Mutations in GluCl associated with field ivermectin-resistant head lice from Senegal. Int J Antimicrob Agents 52: 593-598.
Amundarain, M.J., J.F. Viso, F. Zamarreño, A. Giorgetti, and M. Costabel. (2018). Orthosteric and benzodiazepine cavities of the αβγ GABA receptor: insights from experimentally validated in silico methods. J Biomol Struct Dyn 1-19. [Epub: Ahead of Print]
Antović, A., R. Karadžić, J. Živković, and A. Veselinovic. (2023). Development of QSAR model based on Monte Carlo optimization for predicting GABAA receptor binding of newly emerging benzodiazepines. Acta Chim Slov 70: 634-641.
Apostolakou, A.E., K.C. Nastou, G.N. Petichakis, Z.I. Litou, and V.A. Iconomidou. (2022). LiGIoNs: A computational method for the detection and classification of ligand-gated ion channels. Biochim. Biophys. Acta. Biomembr 1864: 183956.
Arcario, M.J., C.G. Mayne, and E. Tajkhorshid. (2017). A membrane-embedded pathway delivers general anesthetics to two interacting binding sites in the Gloeobacter violaceus Ion Channel. J. Biol. Chem. [Epub: Ahead of Print]
Arias, H.R., C.M. Borghese, A.L. Germann, S.R. Pierce, A. Bonardi, A. Nocentini, P. Gratteri, T.M. Thodati, N.J. Lim, R.A. Harris, and G. Akk. (2022). (+)-Catharanthine potentiates the GABA receptor by binding to a transmembrane site at the β(+)/α(-) interface near the TM2-TM3 loop. Biochem Pharmacol 199: 114993.
Arias, H.R., S.R. Pierce, A.L. Germann, S.Q. Xu, M.O. Ortells, S. Sakamoto, D. Manetti, M.N. Romanelli, I. Hamachi, and G. Akk. (2023). Mol Pharmacol. [Epub: Ahead of Print]
Arslan, A. (2023). Pathogenic variants of human GABRA1 gene associated with epilepsy: A computational approach. Heliyon 9: e20218.
Asahi, M., K. Yamato, F. Ozoe, and Y. Ozoe. (2023). External amino acid residues of insect GABA receptor channels dictate the action of the isoxazoline ectoparasiticide fluralaner. Pest Manag Sci. [Epub: Ahead of Print]
Ashcroft, F.M. (2000). Ion Channels and Disease. San Diego: Academic Press.
Atif, M., A. Estrada-Mondragon, B. Nguyen, J.W. Lynch, and A. Keramidas. (2017). Effects of glutamate and ivermectin on single glutamate-gated chloride channels of the parasitic nematode H. contortus. PLoS Pathog 13: e1006663.
Auerbach, A. (2024). Dynamics of receptor activation by agonists. Biophys. J. [Epub: Ahead of Print]
Avancha, A., H. Hoyt, K. Bhave, M. Medeiros, D. Cho, L.E. Brown, D. Fernández González, J.A. Porco, and S.A. Forman. (2025). Glabridin Hypnosis in Zebrafish Larvae Is Associated With Effects on Multiple Anesthetic Target Receptors. Anesth Analg 141: 639-647.
Baenziger, J.E. and P.J. Corringer. (2011). 3D structure and allosteric modulation of the transmembrane domain of pentameric ligand-gated ion channels. Neuropharmacology 60: 116-125.
Baenziger, J.E., J.A. Domville, and J.P.D. Therien. (2017). The Role of Cholesterol in the Activation of Nicotinic Acetylcholine Receptors. Curr Top Membr 80: 95-137.
Baier, C.J., J. Fantini, and F.J. Barrantes. (2011). Disclosure of cholesterol recognition motifs in transmembrane domains of the human nicotinic acetylcholine receptor. Sci Rep 1: 69.
Baker, C., B.L. Sturt, and B.A. Bamber. (2010). Multiple roles for the first transmembrane domain of GABAA receptor subunits in neurosteroid modulation and spontaneous channel activity. Neurosci Lett 473: 242-247.
Barrantes, F.J. (2023). Structure and function meet at the nicotinic acetylcholine receptor-lipid interface. Pharmacol Res 190: 106729.
Barrantes, F.J. and J. Fantini. (2016). From hopanoids to cholesterol: Molecular clocks of pentameric ligand-gated ion channels. Prog Lipid Res 63: 1-13.
Bartocci, A., A. Grazzi, N. Awad, P.J. Corringer, P.C.T. Souza, and M. Cecchini. (2024). A millisecond coarse-grained simulation approach to decipher allosteric cannabinoid binding at the glycine receptor α1. Nat Commun 15: 9040.
Basak, S., Y. Gicheru, S. Rao, M.S.P. Sansom, and S. Chakrapani. (2018). Cryo-EM reveals two distinct serotonin-bound conformations of full-length 5-HT receptor. Nature 563: 270-274.
Baylis, H.A., K. Matsuda, M.D. Squire, J.T. Fleming, R.J. Harvey, M.G. Darlison, E.A. Barnard, and D.B. Sattelle. (1997). ACR-3, a Caenorhabditis elegans nicotinic acetylcholine receptor subunit. Molecular cloning and functional expression. Receptors Channels 5: 149-58.
Beg, A.A. and E.M. Jorgensen. (2003). EXP-1 is an excitatory GABA-gated cation channel. Nature Neurosci. (in press).
Bentley, G.N., A.K. Jones, and A. Agnew. (2007). ShAR2beta, a divergent nicotinic acetylcholine receptor subunit from the blood fluke Schistosoma. Parasitology 134: 833-840.
Blednov, Y.A., C.M. Borghese, C.I. Ruiz, M.A. Cullins, A. Da Costa, E.A. Osterndorff-Kahanek, G.E. Homanics, and R.A. Harris. (2017). Mutation of the inhibitory ethanol site in GABA ρ1 receptors promotes tolerance to ethanol-induced motor incoordination. Neuropharmacology 123: 201-209.
Blythe, J., F.G.P. Earley, K. Piekarska-Hack, L. Firth, J. Bristow, E.A. Hirst, J.A. Goodchild, E. Hillesheim, and A.J. Crossthwaite. (2022). The mode of action of isocycloseram: A novel isoxazoline insecticide. Pestic Biochem Physiol 187: 105217.
Bocquet, N., H. Nury, M. Baaden, C. Le Poupon, J.P. Changeux, M. Delarue, and P.J. Corringer. (2009). X-ray structure of a pentameric ligand-gated ion channel in an apparently open conformation. Nature 457: 111-114.
Bocquet, N., L. Prado de Carvalho, J. Cartaud, J. Neyton, C. Le Poupon, A. Taly, T. Grutter, J.P. Changeux, and P.J. Corringer. (2007). A prokaryotic proton-gated ion channel from the nicotinic acetylcholine receptor family. Nature 445: 116-119.
Bondarenko V., Mowrey D., Liu LT., Xu Y. and Tang P. (2013). NMR resolved multiple anesthetic binding sites in the TM domains of the alpha4beta2 nAChR. Biochim Biophys Acta. 1828(2):398-404.
Bondarenko V., Mowrey DD., Tillman TS., Seyoum E., Xu Y. and Tang P. (2014). NMR structures of the human alpha7 nAChR transmembrane domain and associated anesthetic binding sites. Biochim Biophys Acta. 1838(5):1389-95.
Bondarenko, V., Q. Chen, K. Singewald, N. Haloi, T.S. Tillman, R.J. Howard, E. Lindahl, Y. Xu, and P. Tang. (2023). Structural Elucidation of Ivermectin Binding to α7nAChR and the Induced Channel Desensitization. ACS Chem Neurosci 14: 1156-1165.
Borghese, C.M., H.L. Wang, S.F. McHardy, R.O. Messing, J.R. Trudell, R.A. Harris, and E.J. Bertaccini. (2021). Modulation of α1β3γ2 GABA receptors expressed in oocytes using a propofol photoswitch tethered to the transmembrane helix. Proc. Natl. Acad. Sci. USA 118:.
Bouzat, C., F. Gumilar, G. Spitzmaul, H.-L. Wang, D. Rayes, S.B. Hansen, P. Taylor, and S.M. Sine. (2004). Coupling of agonist binding to channel gating in an ACh-binding protein linked to an ion channel. Nature 430: 896-900.
Breitinger, U., H. Sticht, and H.G. Breitinger. (2021). Modulation of recombinant human alpha 1 glycine receptor by flavonoids and gingerols. Biol Chem 402: 825-838.
Brejc, K., W.J. van Dijk, R.V. Klaassen, M. Schuurmans, J. van der Oost, A.B. Smit, and T.K. Sixma. (2001). Crystal structure of an ACh-binding protein reveals the ligand-binding domain of nicotinic receptors. Nature 411: 269-276.
Brockmöller, S., F. Worek, and S. Rothmiller. (2024). Protein networking: nicotinic acetylcholine receptors and their protein-protein-associations. Mol. Cell Biochem 479: 1627-1642.
Brockmöller, S., T. Seeger, F. Worek, and S. Rothmiller. (2023). Recombinant cellular model system for human muscle-type nicotinic acetylcholine receptor α1β1δε. Cell Stress Chaperones 28: 1013-1025.
Brömstrup, T., R.J. Howard, J.R. Trudell, R.A. Harris, and E. Lindahl. (2013). Inhibition versus potentiation of ligand-gated ion channels can be altered by a single mutation that moves ligands between intra- and intersubunit sites. Structure 21: 1307-1316.
Brownlow, S., R. Webster, R. Croxen, M. Brydson, B. Neville, J.P. Lin, A. Vincent, J. Newsom-Davis, and D. Beeson. (2001). Acetylcholine receptor delta subunit mutations underlie a fast-channel myasthenic syndrome and arthrogryposis multiplex congenita. J. Clin. Invest. 108: 125-130.
Budelier, M.M., W.W.L. Cheng, Z.W. Chen, J.R. Bracamontes, Y. Sugasawa, K. Krishnan, L. Mydock-McGrane, D.F. Covey, and A.S. Evers. (2019). Common binding sites for cholesterol and neurosteroids on a pentameric ligand-gated ion channel. Biochim. Biophys. Acta. Mol. Cell Biol. Lipids 1864: 128-136.
Burzomato, V., M. Beato, P.J. Groot-Kormelink, D. Colquhoun, and L.G. Sivilotti. (2004). Single-channel behavior of heteromeric α1β glycine receptors: an attempt to detect a conformational change before the channel opens. J. Neurosci. 24: 10924-10940.
Butler, K.M., O.A. Moody, E. Schuler, J. Coryell, J.J. Alexander, A. Jenkins, and A. Escayg. (2018). De novo variants in GABRA2 and GABRA5 alter receptor function and contribute to early-onset epilepsy. Brain 141: 2392-2405.
Camacho-Hernandez, G.A. and P. Taylor. (2020). Lessons from nature: Structural studies and drug design driven by a homologous surrogate from invertebrates, AChBP. Neuropharmacology 108108. [Epub: Ahead of Print]
Cao, Y., H. Yan, G. Yu, and R. Su. (2019). Flumazenil-insensitive benzodiazepine binding sites in GABA receptors contribute to benzodiazepine-induced immobility in zebrafish larvae. Life Sci 239: 117033.
Cascio M. (2004). Structure and function of the glycine receptor and related nicotinicoid receptors. J. Biol. Chem. 279: 19383-19386.
Castro Janer, E., G.M. Klafke, F. Fontes, M.L. Capurro, and T.S.S. Schumaker. (2019). Mutations in Rhipicephalus microplus GABA gated chloride channel gene associated with fipronil resistance. Ticks Tick Borne Dis. [Epub: Ahead of Print]
Cerdan, A.H., L. Peverini, J.P. Changeux, P.J. Corringer, and M. Cecchini. (2022). Lateral fenestrations in the extracellular domain of the glycine receptor contribute to the main chloride permeation pathway. Sci Adv 8: eadc9340.
Chatzidaki A. and Millar NS. (2015). Allosteric modulation of nicotinic acetylcholine receptors. Biochem Pharmacol. 97(4):408-17.
Chen, I.S., M. Tateyama, Y. Fukata, M. Uesugi, and Y. Kubo. (2017). Ivermectin activates GIRK channels in a PIP2 -dependent, Gβγ -independent manner and an amino acid residue at the slide helix governs the activation. J. Physiol. [Epub: Ahead of Print]
Chen, Q., M.M. Wells, P. Arjunan, T.S. Tillman, A.E. Cohen, Y. Xu, and P. Tang. (2018). Structural basis of neurosteroid anesthetic action on GABA receptors. Nat Commun 9: 3972.
Chen, Q., M.M. Wells, T.S. Tillman, M.N. Kinde, A. Cohen, Y. Xu, and P. Tang. (2016). Structural Basis of Alcohol Inhibition of the Pentameric Ligand-Gated Ion Channel ELIC. Structure. [Epub: Ahead of Print]
Chen, Y., K. Reilly, and Y. Chang. (2006). Evolutionarily conserved allosteric network in the Cys loop family of ligand-gated ion channels revealed by statistical covariance analyses. J. Biol. Chem. 281: 18184-18192.
Cheng, W.W.L., Z.W. Chen, J.R. Bracamontes, M.M. Budelier, K. Krishnan, D.J. Shin, C. Wang, X. Jiang, D.F. Covey, G. Akk, and A.S. Evers. (2018). Mapping two neurosteroid-modulatory sites in the prototypic pentameric ligand-gated ion channel GLIC. J. Biol. Chem. 293: 3013-3027.
Cheng, X., I. Ivanov, H. Wang, S.M. Sine, and J.A. McCammon. (2009). Molecular-dynamics simulations of ELIC-a prokaryotic homologue of the nicotinic acetylcholine receptor. Biophys. J. 96: 4502-4513.
Chiara, D.C., S.S. Jayakar, X. Zhou, X. Zhang, P.Y. Savechenkov, K.S. Bruzik, K.W. Miller, and J.B. Cohen. (2013). Specificity of intersubunit general anesthetic-binding sites in the transmembrane domain of the human α1β3γ2 γ-aminobutyric acid type A (GABAA) receptor. J. Biol. Chem. 288: 19343-19357.
Chiara, D.C., Z. Dostalova, S.S. Jayakar, X. Zhou, K.W. Miller, and J.B. Cohen. (2012). Mapping general anesthetic binding site(s) in human α1β3 γ-aminobutyric acid type A receptors with [³H]TDBzl-etomidate, a photoreactive etomidate analogue. Biochemistry 51: 836-847.
Chiodo, L., T.E. Malliavin, L. Maragliano, G. Cottone, and G. Ciccotti. (2015). A Structural Model of the Human α7 Nicotinic Receptor in an Open Conformation. PLoS One 10: e0133011.
Chiodo, L., T.E. Malliavin, S. Giuffrida, L. Maragliano, and G. Cottone. (2018). Closed-Locked and Apo-Resting State Structures of the Human α7 Nicotinic Receptor: A Computational Study. J Chem Inf Model 58: 2278-2293.
Chisari, M., K. Wu, C.F. Zorumski, and S. Mennerick. (2011). Hydrophobic anions potently and uncompetitively antagonize GABA(A) receptor function in the absence of a conventional binding site. Br J Pharmacol 164: 667-680.
Chojnacka, W., J. Teng, J.J. Kim, A.A. Jensen, and R.E. Hibbs. (2024). Structural insights into GABA receptor potentiation by Quaalude. Nat Commun 15: 5244.
Çiçek, S.S. (2018). Structure-Dependent Activity of Natural GABA(A) Receptor Modulators. Molecules 23:.
Colon-Saez JO. and Yakel JL. (2014). A mutation in the extracellular domain of the alpha7 nAChR reduces calcium permeability. Pflugers Arch. 466(8):1571-9.
Connolly, C.N. (2008). Trafficking of 5-HT(3) and GABA(A) receptors (Review). Mol. Membr. Biol. 25: 293-301.
Corringer, P.J., M. Baaden, N. Bocquet, M. Delarue, V. Dufresne, H. Nury, M. Prevost, and C. Van Renterghem. (2010). Atomic structure and dynamics of pentameric ligand-gated ion channels: new insight from bacterial homologues. J. Physiol. 588: 565-572.
Costa, B., E. Da Pozzo, and C. Martini. (2012). Translocator protein as a promising target for novel anxiolytics. Curr Top Med Chem 12: 270-285.
Cottone, G., L. Chiodo, and L. Maragliano. (2020). Thermodynamics and Kinetics of Ion Permeation in Wild-Type and Mutated Open Active Conformation of the Human α7 Nicotinic Receptor. J Chem Inf Model. [Epub: Ahead of Print]
Crnjar, A. and C. Molteni. (2021). Cholesterol content in the membrane promotes key lipid-protein interactions in a pentameric serotonin-gated ion channel. Biointerphases 15: 061018.
Crnjar, A., F. Comitani, W. Hester, and C. Molteni. (2019). Trans- Cis Proline Switches in a Pentameric Ligand-Gated Ion Channel: How They Are Affected by and How They Affect the Biomolecular Environment. J Phys Chem Lett 10: 694-700.
Crowther, K.M., S.M. Mesoy, and S.C.R. Lummis. (2022). Residues in the 1st Transmembrane-Spanning Helix Are Important for GABA Receptor Function. Biomolecules 12:.
Culetto, E., H.A. Baylis, J.E. Richmond, A.K. Jones, J.T. Fleming, M.D. Squire, J.A. Lewis, and D.B. Sattelle. (2004). The Caenorhabditis elegans unc-63 gene encodes a levamisole-sensitive nicotinic acetylcholine receptor alpha subunit. J. Biol. Chem. 279: 42476-42483.
Cully, D.F., D.K. Vassilatis, K.K. Liu, P.S. Paress, L.H. Van der Ploeg, J.M. Schaeffer, and J.P. Arena. (1994). Cloning of an avermectin-sensitive glutamate-gated chloride channel from Caenorhabditis elegans. Nature 371: 707-711.
Cymes, G.D. and C. Grosman. (2021). Signal transduction through Cys-loop receptors is mediated by the nonspecific bumping of closely apposed domains. Proc. Natl. Acad. Sci. USA 118:.
Cymes, G.D., Y. Ni, and C. Grosman. (2005). Probing ion-channel pores one proton at a time. Nature 438: 975-980.
da Costa Couto, A.R.G.M., K.L. Price, S. Mesoy, E. Capes, and S.C.R. Lummis. (2020). The M4 Helix Is Involved in α7 nACh Receptor Function. ACS Chem Neurosci. [Epub: Ahead of Print]
Dämgen, M.A. and P.C. Biggin. (2021). State-dependent protein-lipid interactions of a pentameric ligand-gated ion channel in a neuronal membrane. PLoS Comput Biol 17: e1007856.
Darwish, M., S. Hattori, H. Nishizono, T. Miyakawa, N. Yachie, and K. Takao. (2023). Comprehensive behavioral analyses of mice with a glycine receptor alpha 4 deficiency. Mol Brain 16: 44.
Das, P. and G.H. Dillon. (2005). Molecular determinants of picrotoxin inhibition of 5-hydroxytryptamine type 3 receptors. J Pharmacol Exp Ther 314: 320-328.
Das, P., C.L. Bell-Horner, R.Q. Huang, A. Raut, E.B. Gonzales, Z.L. Chen, D.F. Covey, and G.H. Dillon. (2004). Inhibition of type A GABA receptors by L-type calcium channel blockers. Neuroscience 124: 195-206.
de Almeida, R.F., L.M. Loura, M. Prieto, A. Watts, A. Fedorov, and F.J. Barrantes. (2004). Cholesterol modulates the organization of the gammaM4 transmembrane domain of the muscle nicotinic acetylcholine receptor. Biophys. J. 86: 2261-2272.
Deba, F., H.I. Ali, A. Tairu, K. Ramos, J. Ali, and A.K. Hamouda. (2018). LY2087101 and dFBr share transmembrane binding sites in the (α4)3(β2)2 Nicotinic Acetylcholine Receptor. Sci Rep 8: 1249.
Degani-Katzav, N., R. Gortler, M. Weissman, and Y. Paas. (2017). Mutational Analysis at Intersubunit Interfaces of an Anionic Glutamate Receptor Reveals a Key Interaction Important for Channel Gating by Ivermectin. Front Mol Neurosci 10: 92.
Dellisanti, C.D., B. Ghosh, S.M. Hanson, J.M. Raspanti, V.A. Grant, G.M. Diarra, A.M. Schuh, K. Satyshur, C.S. Klug, and C. Czajkowski. (2013). Site-directed spin labeling reveals pentameric ligand-gated ion channel gating motions. PLoS Biol 11: e1001714.
Dent, J.A., M.M. Smith, D.K. Vassilatis, and L. Avery. (2000). The genetics of ivermectin resistance in Caenorhabditis elegans. Proc. Natl. Acad. Sci. USA 97: 2674-2679.
Di Maio, D., B. Chandramouli, and G. Brancato. (2015). Pathways and Barriers for Ion Translocation through the 5-HT3A Receptor Channel. PLoS One 10: e0140258.
Di Scala, C., C.J. Baier, L.S. Evans, P.T.F. Williamson, J. Fantini, and F.J. Barrantes. (2017). Relevance of CARC and CRAC Cholesterol-Recognition Motifs in the Nicotinic Acetylcholine Receptor and Other Membrane-Bound Receptors. Curr Top Membr 80: 3-23.
Díaz-Otero, F., M. Quesada, J. Morales-Corraliza, C. Martínez-Parra, P. Gómez-Garre, and J.M. Serratosa. (2008). Autosomal dominant nocturnal frontal lobe epilepsy with a mutation in the CHRNB2 gene. Epilepsia 49: 516-520.
Dietzen, N.M., M.J. Arcario, L.J. Chen, J.T. Petroff, 2nd, K.T. Moreland, K. Krishnan, G. Brannigan, D.F. Covey, and W.W. Cheng. (2022). Polyunsaturated fatty acids inhibit a pentameric ligand-gated ion channel through one of two binding sites. Elife 11:.
Djebaili, R., S. Kenouche, I. Daoud, N. Melkemi, A. Belkadi, and F. Mesli. (2022). Investigation of [H]diazepam derivatives as allosteric modulators of GABAA receptor αβγ subtypes: combination of molecular docking/dynamic simulations, pharmacokinetics/drug-likeness prediction, and QSAR analysis. Struct Chem 1-33. [Epub: Ahead of Print]
Do, H.Q., E. Pirayesh, G. Ferreira, A. Pandhare, Z.R. Gallardo, and M. Jansen. (2024). A bupropion modulatory site in the Gloeobacter violaceus ligand-gated ion channel. Biophys. J. 123: 2185-2198.
Du J., Dong H. and Zhou HX. (2012). Size matters in activation/inhibition of ligand-gated ion channels. Trends Pharmacol Sci. 33(9):482-93.
Du J., Lu W., Wu S., Cheng Y. and Gouaux E. (2015). Glycine receptor mechanism elucidated by electron cryo-microscopy. Nature. 526(7572):224-9.
Dube, F., A. Hinas, N. Delhomme, M. Åbrink, S. Svärd, and E. Tydén. (2023). Transcriptomics of ivermectin response in Caenorhabditis elegans: Integrating abamectin quantitative trait loci and comparison to the Ivermectin-exposed DA1316 strain. PLoS One 18: e0285262.
Dworakowska, B., E. Nurowska, and K. Dołowy. (2018). Hydrocortisone inhibition of wild-type and αD200Q nicotinic acetylcholine receptors. Chem Biol Drug Des 92: 1610-1617.
El Achkar, C.M., M. Harrer, L. Smith, M. Kelly, S. Iqbal, S. Maljevic, C.E. Niturad, L.E.L.M. Vissers, A. Poduri, E. Yang, D. Lal, H. Lerche, R.S. Møller, H.E. Olson, and. (2021). Characterization of the GABRB2-Associated Neurodevelopmental Disorders. Ann Neurol 89: 573-586.
Fabiani, C., V.N. Georgiev, D.A. Peñalva, L. Sigaut, L. Pietrasanta, J. Corradi, R. Dimova, and S.S. Antollini. (2022). Membrane lipid organization and nicotinic acetylcholine receptor function: A two-way physiological relationship. Arch Biochem Biophys 730: 109413.
Fahrenbach, V.S. and E.J. Bertaccini. (2018). Insights Into Receptor-Based Anesthetic Pharmacophores and Anesthetic-Protein Interactions. Methods Enzymol 602: 77-95.
Falk-Petersen, C.B., F. Rostrup, R. Löffler, S. Buchleithner, K. Harpsøe, D.E. Gloriam, B. Frølund, and P. Wellendorph. (2021). Molecular Determinants Underlying Delta Selective Compound 2 Activity at -Containing GABA Receptors. Mol Pharmacol 100: 46-56.
Fantasia, R.J., A. Nourmahnad, E. Halpin, and S.A. Forman. (2021). Substituted Cysteine Modification and Protection with -Alkyl- Methanethiosulfonate Reagents Yields a Precise Estimate of the Distance between Etomidate and a Residue in Activated GABA Type A Receptors. Mol Pharmacol 99: 426-434.
Faulkner, C., D.F. Plant, and N.H. de Leeuw. (2019). Modulation of the Ion Channel by Fentanyl: A Molecular Dynamics Study. Biochemistry 58: 4804-4808.
Feng, H.J. and S.A. Forman. (2018). Comparison of αβδ and αβγ GABA receptors: Allosteric modulation and identification of subunit arrangement by site-selective general anesthetics. Pharmacol Res 133: 289-300.
Feng, Z., W. Li, A. Ward, B.J. Piggott, E.R. Larkspur, P.W. Sternberg, and X.Z. Xu. (2006). A C. elegans model of nicotine-dependent behavior: regulation by TRP-family channels. Cell 127: 621-633.
Filippova, N., V.E. Wotring, and D.S. Weiss. (2004). Evidence that the TM1-TM2 loop contributes to the ρ1 GABA receptor pore. J. Biol. Chem. 279: 20906-20914.
Fisher, J.L. (2004). A mutation in the GABAA receptor alpha 1 subunit linked to human epilepsy affects channel gating properties. Neuropharmacology 46: 629-637.
Fisher, J.L. (2009). The anti-convulsant stiripentol acts directly on the GABA(A) receptor as a positive allosteric modulator. Neuropharmacology 56: 190-197.
Forman, S.A. and K.W. Miller. (2016). Mapping General Anesthetic Sites in Heteromeric γ-Aminobutyric Acid Type A Receptors Reveals a Potential For Targeting Receptor Subtypes. Anesth Analg 123: 1263-1273.
Fourati, Z., R.J. Howard, S.A. Heusser, H. Hu, R.R. Ruza, L. Sauguet, E. Lindahl, and M. Delarue. (2018). Structural Basis for a Bimodal Allosteric Mechanism of General Anesthetic Modulation in Pentameric Ligand-Gated Ion Channels. Cell Rep 23: 993-1004.
Fricska, D.I., S.M. Mesoy, and S.C.R. Lummis. (2023). The MA Helix Is Important for Receptor Assembly and Function in the α4β2 nACh Receptor. Membranes (Basel) 13:.
Fritsch, S., I. Ivanov, H. Wang, and X. Cheng. (2011). Ion selectivity mechanism in a bacterial pentameric ligand-gated ion channel. Biophys. J. 100: 390-398.
Fucile, S. (2017). The Distribution of Charged Amino Acid Residues and the Ca2+ Permeability of Nicotinic Acetylcholine Receptors: A Predictive Model. Front Mol Neurosci 10: 155.
Furukawa, T. and A. Fukuda. (2023). Maternal taurine as a modulator of Cl homeostasis as well as of glycine/GABA receptors for neocortical development. Front Cell Neurosci 17: 1221441.
Furutani, S., D. Okuhara, A. Hashimoto, M. Ihara, K. Kai, H. Hayashi, D.B. Sattelle, and K. Matsuda. (2017). An L319F mutation in transmembrane region 3 (TM3) selectively reduces sensitivity to okaramine B of the Bombyx mori l-glutamate-gated chloride channel. Biosci. Biotechnol. Biochem. 1-7. [Epub: Ahead of Print]
Gallagher, C.I., D.A. Ha, R.J. Harvey, and R.J. Vandenberg. (2022). Positive Allosteric Modulators of Glycine Receptors and Their Potential Use in Pain Therapies. Pharmacol Rev 74: 933-961.
Garifulina, A., T. Friesacher, M. Stadler, E.M. Zangerl-Plessl, M. Ernst, A. Stary-Weinzinger, A. Willam, and S. Hering. (2022). β subunits of GABA receptors form proton-gated chloride channels: Insights into the molecular basis. Commun Biol 5: 784.
Gasiorek, A., S.M. Trattnig, P.K. Ahring, U. Kristiansen, B. Frølund, K. Frederiksen, and A.A. Jensen. (2016). Delineation of the functional properties and the mechanism of action of TMPPAA, an allosteric agonist and positive allosteric modulator of 5-HT3 receptors. Biochem Pharmacol 110-111: 92-108.
Gc, J.B., C.T. Szlenk, A. Diyaolu, P. Obi, H. Wei, X. Shi, K.M. Gibson, S. Natesan, and J.B. Roullet. (2023). Allosteric Modulation of α1β3γ2 GABA Receptors by Farnesol Through the Neurosteroid Sites. Biophys. J. [Epub: Ahead of Print]
Ge, Y., Y. Kang, R.M. Cassidy, K.M. Moon, R. Lewis, R.O.L. Wong, L.J. Foster, and A.M. Craig. (2018). Clptm1 Limits Forward Trafficking of GABA Receptors to Scale Inhibitory Synaptic Strength. Neuron. 97: 596-610.e8.
Germann, A.L., A.B. Burbridge, S.R. Pierce, and G. Akk. (2022). Activation of the Rat α1β2ε GABA Receptor by Orthosteric and Allosteric Agonists. Biomolecules 12:.
Ghosh B., Satyshur KA. and Czajkowski C. (2013). Propofol binding to the resting state of the gloeobacter violaceus ligand-gated ion channel (GLIC) induces structural changes in the inter- and intrasubunit transmembrane domain (TMD) cavities. J Biol Chem. 288(24):17420-31.
Ghosh, R., E.C. Andersen, J.A. Shapiro, J.P. Gerke, and L. Kruglyak. (2012). Natural variation in a chloride channel subunit confers avermectin resistance in C. elegans. Science 335: 574-578.
Gibbs, E., E. Klemm, D. Seiferth, A. Kumar, S.L. Ilca, P.C. Biggin, and S. Chakrapani. (2023). Conformational transitions and allosteric modulation in a heteromeric glycine receptor. Nat Commun 14: 1363.
Gielen, M., P. Thomas, and T.G. Smart. (2015). The desensitization gate of inhibitory Cys-loop receptors. Nat Commun 6: 6829.
Gill, J.K., M. Savolainen, G.T. Young, R. Zwart, E. Sher, and N.S. Millar. (2011). Agonist activation of alpha7 nicotinic acetylcholine receptors via an allosteric transmembrane site. Proc. Natl. Acad. Sci. USA 108: 5867-5872.
Gill-Thind, J.K., P. Dhankher, J.M. D'Oyley, T.D. Sheppard, and N.S. Millar. (2015). Structurally similar allosteric modulators of α7 nicotinic acetylcholine receptors exhibit five distinct pharmacological effects. J. Biol. Chem. 290: 3552-3562.
Gimenez C., Perez-Siles G., Martinez-Villarreal J., Arribas-Gonzalez E., Jimenez E., Nunez E., de Juan-Sanz J., Fernandez-Sanchez E., Garcia-Tardon N., Ibanez I., Romanelli V., Nevado J., James VM., Topf M., Chung SK., Thomas RH., Desviat LR., Aragon C., Zafra F., Rees MI., Lapunzina P., Harvey RJ. and Lopez-Corcuera B. (2012). A novel dominant hyperekplexia mutation Y705C alters trafficking and biochemical properties of the presynaptic glycine transporter GlyT2. J Biol Chem. 287(34):28986-9002.
Gisselmann, G., J. Plonka, H. Pusch, and H. Hatt. (2004). Drosophila melanogaster GRD and LCCH3 subunits form heteromultimeric GABA-gated cation channels. Br J Pharmacol 142: 409-413.
Godellas, N.E. and C. Grosman. (2022). Probing function in ligand-gated ion channels without measuring ion transport. J Gen Physiol 154:.
Godellas, N.E., G.D. Cymes, and C. Grosman. (2024). Electrically silent mutants unravel the mechanism of binding-gating coupling in Cys-loop receptors. Sci Adv 10: eadq8048.
Gonzalez-Gutierrez G. and Grosman C. (2015). The atypical cation-conduction and gating properties of ELIC underscore the marked functional versatility of the pentameric ligand-gated ion-channel fold. J Gen Physiol. 146(1):15-36.
Gonzalez-Gutierrez, G., L.G. Cuello, S.K. Nair, and C. Grosman. (2013). Gating of the proton-gated ion channel from Gloeobacter violaceus at pH 4 as revealed by X-ray crystallography. Proc. Natl. Acad. Sci. USA 110: 18716-18721.
Goswami, U., M.M. Rahman, J. Teng, and R.E. Hibbs. (2023). Structural interplay of anesthetics and paralytics on muscle nicotinic receptors. Nat Commun 14: 3169.
Gottschalk, A., R.B. Almedom, T. Schedletzky, S.D. Anderson, J.R. Yates, 3rd, and W.R. Schafer. (2005). Identification and characterization of novel nicotinic receptor-associated proteins in Caenorhabditis elegans. EMBO. J. 24: 2566-2578.
Goyal, R., A.A. Salahudeen, and M. Jansen. (2011). Engineering a prokaryotic Cys-loop receptor with a third functional domain. J. Biol. Chem. 286: 34635-34642.
Grupe, M., M. Grunnet, J.F. Bastlund, and A.A. Jensen. (2015). Targeting α4β2 nicotinic acetylcholine receptors in central nervous system disorders: perspectives on positive allosteric modulation as a therapeutic approach. Basic Clin Pharmacol Toxicol 116: 187-200.
Grutter, T., L.P. de Carvalho, V. Dufresne, A. Taly, and J.P. Changeux. (2006). Identification of two critical residues within the Cys-loop sequence that determine fast-gating kinetics in a pentameric ligand-gated ion channel. J Mol Neurosci 30: 63-64.
Gu, S., D. Knowland, J.A. Matta, M.L. O''Carroll, W.B. Davini, M. Dhara, H.J. Kweon, and D.S. Bredt. (2020). Hair cell α9α10 nicotinic acetylcholine receptor functional expression regulated by ligand binding and deafness gene products. Proc. Natl. Acad. Sci. USA 117: 24534-24544.
Gupta, S., S. Chakraborty, R. Vij, and A. Auerbach. (2016). A mechanism for acetylcholine receptor gating based on structure, coupling, phi, and flip. J Gen Physiol. [Epub: Ahead of Print]
Guros, N.B., A. Balijepalli, and J.B. Klauda. (2019). Microsecond-timescale simulations suggest 5-HT-mediated preactivation of the 5-HT serotonin receptor. Proc. Natl. Acad. Sci. USA. [Epub: Ahead of Print]
Hahn, L., S.B. Eickhoff, K. Mueller, L. Schilbach, H. Barthel, K. Fassbender, K. Fliessbach, J. Kornhuber, J. Prudlo, M. Synofzik, J. Wiltfang, J. Diehl-Schmid, , M. Otto, J. Dukart, and M.L. Schroeter. (2024). Resting-state alterations in behavioral variant frontotemporal dementia are related to the distribution of monoamine and GABA neurotransmitter systems. Elife 13:.
Haller, G., M. Kapoor, J. Budde, X. Xuei, H. Edenberg, J. Nurnberger, J. Kramer, A. Brooks, J. Tischfield, L. Almasy, A. Agrawal, K. Bucholz, J. Rice, N. Saccone, L. Bierut, and A. Goate. (2014). Rare missense variants in CHRNB3 and CHRNA3 are associated with risk of alcohol and cocaine dependence. Hum Mol Genet 23: 810-819.
Haloi, N., S. Eriksson Lidbrink, R.J. Howard, and E. Lindahl. (2025). Adaptive sampling-based structural prediction reveals opening of a GABA receptor through the αβ interface. Sci Adv 11: eadq3788.
Hammer, H., B.M. Bader, C. Ehnert, C. Bundgaard, L. Bunch, K. Hoestgaard-Jensen, O.H. Schroeder, J.F. Bastlund, A. Gramowski-Voß, and A.A. Jensen. (2015). A Multifaceted GABAA Receptor Modulator: Functional Properties and Mechanism of Action of the Sedative-Hypnotic and Recreational Drug Methaqualone (Quaalude). Mol Pharmacol 88: 401-420.
Hanna, M.C., P.A. Davies, T.G. Hales, and E.F. Kirkness. (2000). Evidence for expression of heteromeric serotonin 5-HT(3) receptors in rodents. J. Neurochem. 75: 240-247.
Hannan, S. and T.G. Smart. (2018). Cell surface expression of homomeric GABAA receptors depends on single residues in subunit transmembrane domains. J. Biol. Chem. [Epub: Ahead of Print]
Harpole, T.J. and C. Grosman. (2019). A Crucial Role for Side-Chain Conformation in the Versatile Charge Selectivity of Cys-Loop Receptors. Biophys. J. 116: 1667-1681.
Has, A.T.C. and M. Chebib. (2018). GABAA receptors: Various stoichiometrics of subunit arrangement in α1β3 and α1β3ε receptors. Curr Pharm Des. [Epub: Ahead of Print]
Hassan, M., S. Shahzadi, H. Raza, M.A. Abbasi, H. Alashwal, N. Zaki, A.A. Moustafa, and S.Y. Seo. (2019). Computational investigation of mechanistic insights of Aβ42 interactions against extracellular domain of nAChRα7 in Alzheimer''s disease. Int J. Neurosci. 129: 666-680.
He, W., Y. Su, H.B. Peng, and P. Tong. (2020). Dynamic heterogeneity and non-Gaussian statistics for ganglioside GM1s and acetylcholine receptors on live cell membrane. Mol. Biol. Cell mbcE19080473. [Epub: Ahead of Print]
Heath, G.R. and S. Scheuring. (2019). Advances in high-speed atomic force microscopy (HS-AFM) reveal dynamics of transmembrane channels and transporters. Curr. Opin. Struct. Biol. 57: 93-102.
Henault CM., Juranka PF. and Baenziger JE. (2015). The M4 Transmembrane alpha-Helix Contributes Differently to Both the Maturation and Function of Two Prokaryotic Pentameric Ligand-gated Ion Channels. J Biol Chem. 290(41):25118-28.